Relations of Homo sapiens PINX1 in Comparative Toxicogenomics Database, through Pathway Commons
Pathway Commons computed the links between genes from records about chemicals. Many just mean that two genes share a chemical or a treatment in the cited papers.

PINX1 has its state changed by OGA.
PINX1 is affected by 17beta-estradiol [PMID 31614463]; Arsenic Trioxide [PMID 22944098]; CGP 52608 [PMID 28238834]; FR900359 [PMID 37730182]; atrazine [PMID 22378314]; benzo[a]pyrene [PMID 30157460]; bisphenol A [PMID 31601247]; butanal [PMID 26079696]; caffeine [PMID 35688186]; cobalt dichloride [PMID 19320972]; enzyme inhibitor [PMID 23301498]; fulvestrant [PMID 31601247]; hydrogen peroxide [PMID 20044591]; methyl methanesulfonate [PMID 23649840]; pentanal [PMID 26079696]; ribonucleotide; silicon dioxide [PMID 25895662]; valproic acid [PMID 23179753, 25979313, 28001369, 29154799].
PINX1 is in a complex with RORA.